# beta-1,2-mannotriose mannohydrolase
KEGG reaction R11544

[Equation]
beta-1,2-Mannotriose + H2O <=> beta-1,2-Mannobiose + alpha-D-Mannose

[Compounds]
  H2O (C00001, H2O)
  alpha-D-Mannose (C00936, C6H12O6)
  beta-1,2-Mannobiose (C21336, C12H22O11)
  beta-1,2-Mannotriose (C21454, C18H32O16)

[Substrate-product pairs]
  beta-1,2-Mannobiose / beta-1,2-Mannotriose (RC00049)

[Enzymes]
  beta-1,2-mannosidase (EC 3.2.1.197)

[Orthologs]
  beta-1,2-mannosidase (K21065)

[Cross-references]
  RHEA: 49451
